Category: Lung carcinoma
Organism: Homo sapiens
Source: UniProt tissue, tissue

Members (16):
BAX, MAGEA1, MAGEA10, MAGEA11, MAGEA12, MAGEA2B, MAGEA3, MAGEA4, MAGEA5P, MAGEA6, MAGEA8, MAGEA9B, NDOR1, NPBWR1, SLC39A6, STXBP5L